# NUP50 (nucleoporin 50)

Organism: Homo sapiens
Source: PhosphoSitePlus regulatory sites

Modified sites with a known effect (2):
- S221 phosphorylation: KVAAETQsPSLFGST | function: molecular association, regulation | protein binding: KPNB1 (disrupted) | PMID 19767751
- S315 phosphorylation: TQSKPVSsPFPTKPL | function: molecular association, regulation | protein binding: KPNB1 (disrupted) | PMID 19767751

Protein type: Nuclear import; Nucleoporin
UniProt: Q9UKX7
